microRNA: hsa-miR-1280
Species: Homo sapiens
Database: miRTarBase
Content: experimentally tested microRNA to target interactions; genes are those of the organism named

Repressed targets with strong evidence (1):
- ROCK1 (Rho associated coiled-coil containing protein kinase 1): Immunoblot, In situ hybridization, Luciferase reporter assay, qRT-PCR; PMID 23056431
